# transcriptional regulator CynR (cynR, PA2054)

Organism: Pseudomonas aeruginosa PAO1
Location: Cytoplasmic
General function: regulation of transcription, DNA-templated
Specific function: sequence-specific DNA binding transcription factor activity